ITPKB (inositol-trisphosphate 3-kinase B)
Homo sapiens, PhosphoSitePlus regulatory sites

Protein type: Carbohydrate Metabolism - inositol phosphate; EC 2.7.1.127; Kinase, lipid; Motility/polarity/chemotaxis
UniProt: P27987

Modified sites with a known effect (1):
- S174 phosphorylation: PRLGRARsPSPCPFR | function: molecular association, regulation; enzymatic activity, induced | process: carcinogenesis, induced | protein binding: Calmodulin (induced) | PMID 35039634
